A KEGG ortholog group

Functional classification:
  KEGG Orthology (KO) > Brite Hierarchies > Protein families: genetic information processing > Transcription factors
  Transcription factors > Prokaryotic type > Helix-turn-helix > GntR family

Name of this ortholog: GntR family transcriptional regulator
KEGG ortholog K07979
Symbol: ytrA

Genes in model organisms:
  Bacillus subtilis subsp. subtilis 168: ytrA

Cross-references:
  COG: COG1725

References:
  Yoshida KI et al. An operon for a putative ATP-binding cassette transport system involved in acetoin utilization of Bacillus subtilis. J Bacteriol 182:5454-61 (2000) doi:10.1128/JB.182.19.5454-5461.2000
